Caption: Regulation of sodium transport by PAR2 in the rat cTAL. A, activation of basolateral PAR2, either by cleavage of its N-terminal domain by trypsin or by a synthetic peptide mimicking the ligand domain, is coupled to the activation of PLC. In turn, PLC triggers calcium signaling (↑ [Ca2+]i), which activates cPKc and induces the phosphorylation of ERK. Activation of ERK is responsible both for increased permeability of the tight junction to sodium and for enhanced Vmax of Na,K-ATPase. Because inhibition of this pathway has no significant effect on the transepithelial voltage (PDte), it is suggested that the opposite effects on PDte of increased Vmax of Na,K-ATPase and increased permeability to sodium of the paracellular pathway (thick arrows) are quantitatively similar. Activation of PLC also stimulates an unidentified staurosporine-sensitive protein kinase, which mediates an increase in the apparent affinity of Na,K-ATPase for sodium. Because inhibition of this pathway also abolishes PAR2-induced increase in PDte, the increased sodium affinity of Na,K-ATPase is likely a major actor of the change in PDte and to increased sodium reabsorption. B, basolateral Na,K-ATPase generates a sodium gradient allowing apical entry of sodium, potassium, and chloride via the furosemide-sensitive cotransporter NKCC2. Diffusive exit of potassium by apical ROMK and of chloride by basolateral ClC-K generates a transepithelial voltage (PDte) that drives paracellular reabsorption of sodium. Because the tight junctions are almost impermeable to chloride, there is no back diffusion of chloride toward the lumen.
Paper: Proteinase-activated Receptor 2 Stimulates Na,K-ATPase and Sodium  Reabsorption in Native Kidney  Epithelium. Luciana Morla, et al. J Biol Chem. 2008 Oct 17;283(42):28020-28028. PMC2661380, F7
Pathway figure: Regulation of sodium transport by PAR2 in the rat cTAL
